kaempherol 3-O-beta-rhamnopyranosyl (1-6)-beta-D-glucopyranoside
Bos taurus, Comparative Toxicogenomics Database, MeSH C548270

Kaempherol 3-O-beta-rhamnopyranosyl (1-6)-beta-D-glucopyranoside results in decreased activity of protein:
- XDH (PMID 19545057)
